Kinetic measurements of one enzymatic reaction
Homo sapiens: cytidine deaminase (EC 3.5.4.5), CDA (P32320). Source: Modulation of human cytidine deaminase by specific aminoacids involved in the intersubunit interactions (PMID 17640070).
  forward direction; rate law Michaelis-Menten; recombinant; pH 7.5, 37 °C; Vmax/Km(Cytarabine) 6.667 katal M^-1 g^-1, Vmax 0.0007 katal g^-1, Km(Cytarabine) 0.00011 M, concentration(Cytarabine) 1.8e-05 to 8.5e-05 M
  forward direction; concentration(Cytosine arabinoside) 1.8e-05 to 8.5e-05 M, Vmax/Km(Cytosine arabinoside) 0.6667 katal M^-1 g^-1, Vmax 0.0002433 katal g^-1, Km(Cytosine arabinoside) 0.000385 M
  forward direction; Km(Cytosine arabinoside) 0.00019 M, concentration(Cytosine arabinoside) 1.8e-05 to 8.5e-05 M, Vmax/Km(Cytosine arabinoside) 1.667 katal M^-1 g^-1, Vmax 0.0004217 katal g^-1
  forward direction; Vmax/Km(Cytosine arabinoside) 0.02 katal M^-1 g^-1, Vmax 3.083e-06 katal g^-1, Km(Cytosine arabinoside) 0.00015 M, concentration(Cytosine arabinoside) 1.8e-05 to 8.5e-05 M

Reaction: H2O + Cytarabine <-> NH3 + Arabinofuranosyluracil (SABIO-RK)